2-amino-3,8-dimethylimidazo(4,5-f)quinoxaline
Bos taurus, Comparative Toxicogenomics Database, MeSH C036990

2-amino-3,8-dimethylimidazo(4,5-f)quinoxaline results in decreased activity of protein:
- PARP1 (PMID 17072025)

Interactions in context:
- [LPO protein co-treated with Hydrogen Peroxide] results in increased metabolism of 2-amino-3,8-dimethylimidazo(4,5-f)quinoxaline (PMID 15606142)
